MNXR202682: reaction in the MetaNetX namespace

Reaction: tRNA(Leu) (MNXM1091234) + L-methionine (MNXM738804) = L-methionyl-tRNA(Leu) (MNXM1563422) + H2O (WATER)
Not balanced or not checked.

The same reaction in each source database:
- Rhea 77535: L-methionyl-tRNA(Leu) + H2O = tRNA(Leu) + L-methionine + H(+)
